Possible Homo sapiens genes, matched automatically to the figure's text: SERPINA4, PDIA3, PLCB4, PLCB1, TG

Caption: Figure 1. Hypothetical models depicting the spatial organization of PI4P supply to the PI-PLC pathway in Arabidopsis cells. Model (1): Synthesis at the PM by AtPI4KIIIβs and at ER-PM contact zone by AtPI4KIIIα1. Model (2): Type-III PI4K relocalization to the PM upon stimulation. Model (3): Vesicular transport of PI4P synthesized at the TGN to the PM PM: Plasma Membrane; ER: Endoplasmic Reticulum; N: Nucleus, TGN: trans-Golgi Network
Paper: Eat in or take away? How phosphatidylinositol 4-kinases feed the phospholipase C pathway with substrate. Elise Delage, et al. Plant Signal Behav. 2012 Sep 1;7(9):1197-1199. PMC3489660, F1
Pathway figure: Eat in or take away? How phosphatidylinositol 4-kinases feed the phospholipase C pathway with substrate
